Caption: The binding of elementary bodies to host cells is initiated by the formation of a trimolecular bridge between bacterial adhesins, host receptors and host heparan sulfate proteoglycans (HSPGs). Next, pre-synthesized type III secretion system (T3SS) effectors are injected into the host cell, some of which initiate cytoskeletal rearrangements to facilitate internalization and/or initiate mitogenic signalling to establish an anti-apoptotic state. The elementary body is endocytosed into a membrane-bound compartment, known as the inclusion, which rapidly dissociates from the canonical endolysosomal pathway. Bacterial protein synthesis begins, elementary bodies convert to reticulate bodies and newly secreted inclusion membrane proteins (Incs) promote nutrient acquisition by redirecting exocytic vesicles that are in transit from the Golgi apparatus to the plasma membrane. The nascent inclusion is transported, probably by an Inc, along microtubules to the microtubule-organizing centre (MTOC) or centrosome. During mid-cycle, the reticulate bodies replicate exponentially and secrete additional effectors that modulate processes in the host cell. Under conditions of stress, the reticulate bodies enter a persistent state and transition to enlarged aberrant bodies. The bacteria can be reactivated upon the removal of the stress. During the late stages of infection, reticulate bodies secrete late-cycle effectors and synthesize elementary-body-specific effectors before differentiating back to elementary bodies. Elementary bodies exit the host through lysis or extrusion.
Paper: Chlamydia cell biology and pathogenesis. Cherilyn Elwell, et al. Nat Rev Microbiol. ;14(6):385-400. PMC4886739, F1
Pathway figure: Chlamydia cell biology and pathogenesis
